Terpenoid biosynthesis in Antirrhinum majus (Garden snapdragon)

Class: Secondary metabolite biosynthesis

Member: Tricyclene synthase 0e23, chloroplastic, gene 0e23, UniProt Q84NC8, EC 4.2.3.105, 4.2.3.106
  (2E)-geranyl diphosphate = tricyclene + diphosphate [RHEA:32687] PMID:12724546
  (2E)-geranyl diphosphate = (E)-beta-ocimene + diphosphate [RHEA:32691] PMID:12724546
  Cofactors: Mg(2+), Mn(2+)
  Location: Plastid, chloroplast stroma
  Function: Contributes to floral scent emission.
Member: Tricyclene synthase 1e20, chloroplastic, gene 1e20, UniProt Q84NC9, EC 4.2.3.105, 4.2.3.15
  (2E)-geranyl diphosphate = tricyclene + diphosphate [RHEA:32687] PMID:12724546
  (2E)-geranyl diphosphate = beta-myrcene + diphosphate [RHEA:16965] PMID:12724546
  Cofactors: Mg(2+), Mn(2+)
  Location: Plastid, chloroplast stroma
Member: Tricyclene synthase Oc15, chloroplastic, gene Oc15, UniProt Q84ND0, EC 4.2.3.105, 4.2.3.15
  (2E)-geranyl diphosphate = tricyclene + diphosphate [RHEA:32687] PMID:12724546
  (2E)-geranyl diphosphate = beta-myrcene + diphosphate [RHEA:16965] PMID:12724546
  Cofactors: Mg(2+), Mn(2+)
  Location: Plastid, chloroplast stroma
